RHEA:84811: (2E,7Z,10Z,13Z)-hexadecatetraenoyl-CoA + H2O = (3R)-hydroxy-(7Z,10Z,13Z)-hexadecatrienoyl-CoA

Participants:
- (2E,7Z,10Z,13Z)-hexadecatetraenoyl-CoA [(2E,7Z,10Z,13Z)-hexadecatetraenoyl-CoA(4−)]: CHEBI:233792; formula C37H54N7O17P3S, charge -4; SMILES CC/C=C\C/C=C\C/C=C\CCC/C=C/C(=O)SCCNC(=O)CCNC(=O)[C@H](O)C(C)(C)COP(=O)([O-])OP(=O)([O-])OC[C@H]1O[C@@H](n2cnc3c(N)ncnc32)[C@H](O)[C@@H]1OP(=O)([O-])[O-]
- H2O [water]: CHEBI:15377; formula H2O, charge 0; SMILES O
- (3R)-hydroxy-(7Z,10Z,13Z)-hexadecatrienoyl-CoA [(3R,7Z,10Z,13Z)-3-hydroxyhexadecatrienoyl-CoA(4−)]: CHEBI:233793; formula C37H56N7O18P3S, charge -4; SMILES CC/C=C\C/C=C\C/C=C\CCC[C@@H](O)CC(=O)SCCNC(=O)CCNC(=O)[C@H](O)C(C)(C)COP(=O)([O-])OP(=O)([O-])OC[C@H]1O[C@@H](n2cnc3c(N)ncnc32)[C@H](O)[C@@H]1OP(=O)([O-])[O-]
Reaction SMILES (left to right): CC/C=C\C/C=C\C/C=C\CCC/C=C/C(=O)SCCNC(=O)CCNC(=O)[C@H](O)C(C)(C)COP(=O)([O-])OP(=O)([O-])OC[C@H]1O[C@@H](N2C=NC3=C2N=CN=C3N)[C@H](O)[C@@H]1OP(=O)([O-])[O-].[H]O[H]>>CC/C=C\C/C=C\C/C=C\CCC[C@@H](O)CC(=O)SCCNC(=O)CCNC(=O)[C@H](O)C(C)(C)COP(=O)([O-])OP(=O)([O-])OC[C@H]1O[C@@H](N2C=NC3=C2N=CN=C3N)[C@H](O)[C@@H]1OP(=O)([O-])[O-]
Status: preliminary, chemically balanced.
Comment: Inferred from experimental evidence in parent RHEA:78931.
Specific form of: a long-chain (3R)-hydroxyacyl-CoA = a long-chain (2E)-enoyl-CoA + H2O (RHEA:78931)

Enzymes curated in Swiss-Prot (3 proteins, 3 organisms):
- Homo sapiens (Human): HSD17B4, Peroxisomal multifunctional enzyme type 2 (P51659; physiological direction left-to-right; curator inference; PMID:15060085)
- Mus musculus (Mouse): Hsd17b4, Peroxisomal multifunctional enzyme type 2 (P51660; physiological direction left-to-right; by similarity)
- Rattus norvegicus (Rat): Hsd17b4, Peroxisomal multifunctional enzyme type 2 (P97852; physiological direction left-to-right; by similarity)

Literature: PMID:35951481
